Reaction: 1-(3-(trifluoromethyl)phenyl)piperazine + Reduced flavoprotein + O2 = Hydroxy-TFMPP + Oxidized flavoprotein + H2O
Not balanced or not checked.
Compounds:
- 1-(3-(trifluoromethyl)phenyl)piperazine (MNXM149957; chebi:83536), C11H13F3N2, charge 0, SMILES FC(F)(F)C1=CC(N2CCNCC2)=CC=C1
- Reduced flavoprotein (MNXM728240; sabiorkM:2627)
- O2 (MNXM735438; chebi:15379), O2, charge 0, SMILES O=O
- Hydroxy-TFMPP (MNXM167952; sabiorkM:25019)
- Oxidized flavoprotein (MNXM729104; sabiorkM:2683)
- H2O (WATER; mnx:WATER), H2O, charge 0, SMILES [H]O[H]

The same reaction in each source database:
- SABIO-RK: O2 + Reduced flavoprotein + 1-(3-Trifluoromethylphenyl)piperazine = H2O + Oxidized flavoprotein + Hydroxy-TFMPP

Names: unspecific monooxygenase
EC numbers: 1.14.14.1 (unspecific monooxygenase)
Source identifiers: SABIO-RK 10177
MetaNetX MNXR129493
